Glycine regulon
Haemophilus influenzae Rd KW20, RegPrecise 3

Biological process: Glycine metabolism
Effector: Glycine
Regulator family: RF00504
Regulog: Glycine - Pasteurellales
Regulator type: RNA regulatory element
Size: 1 genes in 1 operons
Method: comparative genomics reconstruction; positions are relative to the first gene's start codon

Regulated operons:
Operon glyP
  Element: GATGAAGGTAGCTGG... at -303 (score 31.4); TGGACGAACCCTTGG... at -222 (score 58.8)
  glyP (HI0883): Sodium/glycine symporter GlyP
